RCF2 (SGD:S000005301)
Organism: Saccharomyces cerevisiae S288C
Type: Gene Ontology causal activity model

Annotated activities:
- RCF2 has no recorded molecular function [GO_REF:0000015]
- RCF2 acts in mitochondrial respiratory chain complex IV assembly [PMID 22310663]
- RCF2 acts causally upstream of or within positive regulation of protein-containing complex assembly (occurs in mitochondrial inner membrane; input CPX-1721) [PMID 38508182]
- RCF2 acts causally upstream of or within positive regulation of protein-containing complex assembly (occurs in mitochondrial inner membrane; input CPX-1722) [PMID 38508182]
Other statements:
- RCF2 (located in mitochondrial inner membrane) [PMID 22342701]
- RCF2 (located in mitochondrion) [PMID 14562095]
- RCF2 (located in mitochondrion) [PMID 14576278]
- RCF2 (located in mitochondrion) [PMID 16823961]
- RCF2 (located in mitochondrion) [PMID 24769239]
- RCF2 (part of respiratory chain complex) [PMID 22310663]
- RCF2 (part of respiratory chain complex) [PMID 22342701]